L-threonine biosynthesis

Organism: Arabidopsis thaliana
Source: AraCyc PMN 17

Reaction steps:
1. L-homoserine + ATP => H+ + O-phospho-L-homoserine + ADP (EC 2.7.1.39; HOMOSERKIN-RXN)
   enzyme: homoserine kinase, encoded by HSK (AT2G17265); located in chloroplast; evidence: PMID 10562426. Note: The Arabidopsis homoserine kinase is most likely located in the chloroplast given that the protein has a plastid transit peptide. The protein is encoded by a single gene in the Arabidopsis genome.
   enzyme: homoserine kinase, encoded by AT4G35295
2. O-phospho-L-homoserine + H2O => phosphate + L-threonine (EC 4.2.3.1; THRESYN-RXN)
   enzyme: threonine synthase, encoded by AT1G72810
   enzyme: threonine synthase, encoded by MTO2 (AT4G29840); evidence: PMID 16319072, 9748328

Genes (4): HSK, AT4G35295, AT1G72810, MTO2

Identifier: HOMOSER-THRESYN-PWY
Pathway class: L-threonine Biosynthesis
Part of: superpathway of L-isoleucine biosynthesis I; superpathway of L-threonine biosynthesis; superpathway of L-lysine, L-threonine and L-methionine biosynthesis II
Linked pathways: L-homoserine -> L-homoserine biosynthesis
References: PMID 15703056, 9748328, 16319072, 10562426

Summary:
Supporting evidence for this pathway in Arabidopsis thaliana col: This pathway is on the list of Common Viridiplantae Pathways (CVP) generated for the COMET project, which includes pathways that are thought to be present in all or most Viridiplantae species including algae. All UPP pathways are automatically imported into databases regardless of Pathologic predictions. Summary from MetaCyc: The pathway of synthesis of threonine from homoserine is a two-step pathway that converts homoserine to threonine by way of a phosphorylated intermediate. The final product of this pathway, threonine, serves as a structural constituent of proteins and feeds into the biosynthetic pathway for isoleucine. The enzymes carrying out both steps in this pathway are regulated at the gene level by threonine- and isoleucine-dependent attenuation, as part of attenuation control of an operon that also includes a gene coding for an enzyme in the upstream pathway of homoserine biosynthesis.
